Organism: Acidiphilium cryptum (strain JF-5)

Sub-pathway: AMP from IMP
Step 1 of 2: Adenylosuccinate synthetase, gene purA (Acry_2784), UniProt A5G293, EC 6.3.4.4
  IMP + L-aspartate + GTP = N(6)-(1,2-dicarboxyethyl)-AMP + GDP + phosphate + 2 H(+) [RHEA:15753]
  Cofactors: Mg(2+)
  Location: Cytoplasm
  Evidence for the pathway: by sequence model

Pathway: AMP biosynthesis via de novo pathway (purine metabolism) in Acidiphilium cryptum (strain JF-5).
